Pathway figure: Evolution of the Eye Transcriptome under Constant Darkness in Sinocyclocheilus Cavefish
Paper: Evolution of the Eye Transcriptome under Constant Darkness in Sinocyclocheilus Cavefish. Fanwei Meng, et al. Mol Biol Evol. 2013 Jul;30(7):1527-1543. PMC3684860, F7
Possible Homo sapiens genes, matched automatically to the figure's text: OTX2, NR2E3, CRX, THRB, RORB, NRL, GNAT2, GNAT1, GUCA1A

Caption: Proposed model for the evolution of eye degeneration in the cavefish Sinocyclocheilus anophthalmus. (A) Surface fish. (B) Cavefish. In normal vertebrate eyes (A), otx2 upregulates crx, which controls the differentiation of photoreceptor precursors; a number of other factors, including nr2e3, nrl, thrb, and crx itself, help to regulate the differentiation of precursor cells into mature rods and cones that express differentiation products, including gnat1, gnat2, guca1a, and irbp (; ). In cavefish eyes (B), transcriptomic data showed downregulation of crx, which would lead to decreased photoreceptor cell differentiation, fewer and malformed photoreceptors, and diminished expression of a series of photoreceptor-specific genes (rod opsins and cone opsins, otx5, gnat1, gnat2, guca1a, and irbp). Because otx2 expression was unchanged in cavefish eyes, another regulatory factor may lie upstream of crx, and/or evolved changes in the promotors of crx paralogs in cavefish may dampen the response of crx to normal otx2 signal. Because fish can regenerate photoreceptors from the CMZ and from Müller glia cells, this pathway likely works throughout life and is thus involved in retinal maintenance. Downregulated genes in cavefish are indicated by green letters. Upregulated genes included several immune-related genes, which may represent response to inflammation associated with eye degeneration.
